Signed pathway graph from Reactome. Organism: Homo sapiens.

- Acetaminophen (TN TYLENOL) activates or gives rise to (+) TPNH; N-Acetylbenzoquinineimine; H2O
- H2 activates or gives rise to (+) TPNH; N-Acetylbenzoquinineimine; H2O
- O2 activates or gives rise to (+) TPNH; N-Acetylbenzoquinineimine; H2O
- TPN activates or gives rise to (+) TPNH; N-Acetylbenzoquinineimine; H2O
- CYP2E1 activates or gives rise to (+) H2O

Genes (1): CYP2E1

Pathway: P450 oxidation